Saccharomyces cerevisiae S288C: enzymatic reactions outside pathways, EC 5.1

Source: YeastPathways

Reactions:
- (R)-NADHX => (S)-NADHX (EC 5.1.99.6; RXN-12752)
   enzyme: NADHX epimerase, encoded by YNL200C; evidence: experimental, PMID 21994945
- α-D-glucose 6-phosphate <=> β-D-glucose 6-phosphate (EC 5.1.3.15; GLUCOSE-6-PHOSPHATE-1-EPIMERASE-RXN; spontaneous)
   enzyme: D-glucose 6-phosphate 1-epimerase, encoded by YMR099C; evidence: experimental, PMID 16857670
- α-D-glucopyranose <=> β-D-glucopyranose (EC 5.1.3.3; ALDOSE-1-EPIMERASE-RXN; spontaneous)
   enzyme: bifunctional UDP-glucose 4-epimerase/aldose 1-epimerase, encoded by GAL10 (YBR019C)
- α-D-galactose 6-phosphate <=> β-D-galactose 6-phosphate (EC 5.1.3; RXN-14816; spontaneous)
   enzyme: D-galactose 6-phosphate 1-epimerase, encoded by YMR099C; evidence: experimental, PMID 16857670
- α-D-mannopyranose 6-phosphate <=> β-D-mannopyranose 6-phosphate (EC 5.1.3; RXN-14815; spontaneous)
   enzyme: D-mannose 6-phosphate 1-epimerase, encoded by YMR099C; evidence: experimental, PMID 16857670
